FEN1 (Homo sapiens): relations recorded in Comparative Toxicogenomics Database
This database curates links between chemicals and genes. Its gene-to-gene pairs are inferred by rule, often only because both genes are linked to the same chemical, so the cited papers may not show a direct effect.

FEN1 has its expression controlled by NIPBL [PMID 35435490]; PIK3CA [PMID 20453058]; TP53 [PMID 32905825, 36634904].
FEN1 has its state changed by AQP7 [PMID 11972053, 32406909]; AQP9 [PMID 11972053, 19341753, 32406909]; AS3MT [PMID 28537708, 32406909]; B2M [PMID 16841247, 20622253]; CP [PMID 20622253, 20801540]; CTSL [PMID 23968587, 32406909]; FTH1 [PMID 20622253]; FTL [PMID 16822677, 20622253]; FTMT [PMID 20622253, 21616139]; FXN [PMID 16120311, 20622253]; GSTO1 [PMID 16930657, 32406909]; HAMP [PMID 16460831, 16648237, 20622253]; HFE [PMID 10085150, 12393473, 16823846, 16841247, 16877869, 17047092 and 3 more]; HMOX1 [PMID 15602829, 19136476, 20622253]; MT2A [PMID 20622253, 21328412]; NGB [PMID 19154338, 20622253]; PNP [PMID 12928150, 19248796, 32406909]; SLC11A2 [PMID 12220667, 12388109, 16039939, 16841247, 20622253, 22666436 and 2 more]; SLC39A8 [PMID 20622253, 22898811]; SLCO1B1 [PMID 16479312, 32406909]; SOD1 [PMID 16272461, 20622253]; SOD2 [PMID 18760346, 20622253]; TF [PMID 2308257, 8782865, 11335103, 16988841, 20622253]; TFRC [PMID 17091493, 17101452, 20622253, 24964743, 34648132]; TMPRSS6 [PMID 19820698, 19820699, 20622253].
FEN1 has its state changed by TNF [PMID 16793930, 20622253].
FEN1 is affected by 14-Deoxy-11,12-didehydroandrographolide [PMID 22101062]; 17beta-estradiol [PMID 16474171, 19167446]; 2,2',4,4'-Tetrabromodiphenyl ether [PMID 31675489]; 2,3,7,8-tetrachlorodibenzodioxine [PMID 16714409, 21570461, 21802500, 22574217, 33387578]; 2,4,6-tribromophenol [PMID 31675489]; 2-methylcholine [PMID 21179406]; 2-palmitoylglycerol [PMID 37199045]; 3,3',5,5'-tetrabromobisphenol A [PMID 31675489]; 4-(N-nitrosomethylamino)-1-(3-pyridyl)butan-1-one [PMID 35435490]; 5-azacytidine [PMID 18720364]; 5-fluorouracil [PMID 15109396]; AM-251 [PMID 16500647]; Bisphenol B [PMID 34186270]; Copper [PMID 20971185]; Dasatinib [PMID 20579391]; Enterolactone [PMID 19167446]; FR900359 [PMID 37730182]; FREE Fe; Glyphosate [PMID 31295307]; Iron; N(alpha)-methyl-L-tryptophan [PMID 31054353]; N-acetyl-L-cysteine [PMID 33971260]; N-methyl-4-phenylpyridinium [PMID 24810058]; Resveratrol [PMID 19167446]; Silver [PMID 26014281].
FEN1 is affected by aflatoxin B1 [PMID 20106945, 22100608]; all-trans-retinoic acid [PMID 16054129, 16249480, 33167477]; arsenite(3-) [PMID 32406909]; atrazine [PMID 22378314]; azathioprine [PMID 22623647]; benzo[a]pyrene [PMID 21802500, 32234424]; benzo[a]pyrene diol epoxide I [PMID 20382639]; biphenyl-4-amine [PMID 24857880, 32905825]; bis(2-chloroethyl) sulfide [PMID 25102026, 33491125]; bisphenol A [PMID 16474171, 21786754, 29275510, 30903817, 31675489, 31771501 and 4 more]; calcitriol [PMID 21592394]; cannabidiol [PMID 33244087, 36519830]; carbamazepine [PMID 25979313]; cisplatin [PMID 21858171, 27594783]; clozapine [PMID 34122009]; cobalt dichloride [PMID 19320972, 19376846]; copper(II) sulfate [PMID 19549813]; coumestrol [PMID 19167446]; crocidolite asbestos [PMID 29553831]; cyclosporin A [PMID 20106945, 21632981, 25562108]; diazinon [PMID 22964155]; dimethylarsinous acid [PMID 20886546]; dioxygen [PMID 26516004]; genistein [PMID 16474171]; hydrogen peroxide [PMID 12414654, 22539617].
FEN1 is affected by ivermectin [PMID 32959892]; leflunomide [PMID 28988120]; menadione [PMID 12414654]; methylparaben [PMID 31745603]; myristicin [PMID 24792648]; nickel atom [PMID 25583101]; niclosamide [PMID 36318118]; palbociclib [PMID 22869556]; paracetamol [PMID 22230336, 25704631, 33387578, 33971260]; perfluorononanoic acid [PMID 32588087]; perfluorooctanoic acid [PMID 26879310]; phenethyl isothiocyanate [PMID 26678675]; phorbol 13-acetate 12-myristate [PMID 19031421]; picoxystrobin [PMID 33512557]; piroxicam [PMID 21858171]; polychlorobiphenyl [PMID 16474171]; potassium bromate [PMID 22539617]; ribonucleotide; sodium arsenite [PMID 12377979, 28595984, 29361514, 34032870]; sunitinib [PMID 31533062]; tert-butyl hydroperoxide [PMID 12414654, 15336504]; testosterone [PMID 21592394]; thalidomide [PMID 18720364]; titanium dioxide [PMID 23825117]; troglitazone [PMID 19140230].
FEN1 is affected by tunicamycin [PMID 29453283]; valproic acid [PMID 23179753].
FEN1 is in a complex with G3BP1; NEIL1.